EC 1.13.11.27: 4-hydroxyphenylpyruvate dioxygenase (BRENDA) (part 6 of 9)
Reaction: 4-hydroxyphenylpyruvate + O2 = homogentisate + CO2

IC50 (continued):
- 0.00014 mM for 5-(5-hydroxy-1-methyl-1H-pyrazole-4-carbonyl)-1-isobutyl-3-methyl-1H-benzo[d] imidazol-2(3H)-one (recombinant His-tagged enzyme, pH 7.0, 30°C); Homo sapiens [Xu 2015]
- 0.00015 mM for 1-tert-butyl-3-ethyl-5-(5-hydroxy-1-methyl-1H-pyrazole-4-carbonyl)-1H-benzo[d] imidazol-2(3H)-one (recombinant His-tagged enzyme, pH 7.0, 30°C); Homo sapiens [Xu 2015]
- 0.00017 mM for 1-butyl-5-(5-hydroxy-1-methyl-1H-pyrazole-4-carbonyl)-3-methyl-1H-benzo[d] imidazol-2(3H)-one (recombinant His-tagged enzyme, pH 7.0, 30°C); Homo sapiens [Xu 2015]
- 0.00017 mM for 4-(3-cyclohexylpropanoyl)-5-hydroxy-2,2,6,6-tetramethylcyclohex-4-ene-1,3-dione; Arabidopsis thaliana [Dayan 2009]
- 0.00022 mM for 1-cyclopropyl-3-ethyl-5-(5-hydroxy-1-methyl-1H-pyrazole-4-carbonyl)-1H-benzo[d] imidazol-2(3H)-one (recombinant His-tagged enzyme, pH 7.0, 30°C); Homo sapiens [Xu 2015]
- 0.00023 mM for mesotrione (pH not specified in the publication, 25°C); Arabidopsis thaliana [BRENDA reference 764949]
- 0.00025 mM for 4-dodecanoyl-5-hydroxy-2,2,6,6-tetramethylcyclohex-4-ene-1,3-dione; Arabidopsis thaliana [Dayan 2009]
- 0.00025 mM for 5-(5-hydroxy-1-methyl-1H-pyrazole-4-carbonyl)-3-methyl-1-p-tolyl-1H-benzo[d] imidazol-2(3H)-one (recombinant His-tagged enzyme, pH 7.0, 30°C); Homo sapiens [Xu 2015]
- 0.00031 mM for 5-hydroxy-2,2,6,6-tetramethyl-4-palmitoylcyclohex-4-ene-1,3-dione; Arabidopsis thaliana [Dayan 2009]
- 0.00041 mM for 4-(3-cyclohexylpropanoyl)-5-methoxy-2,2,6,6-tetramethylcyclohex-4-ene-1,3-dione; Arabidopsis thaliana [Dayan 2009]
- 0.00064 mM for 1-butyl-5-(5-hydroxy-1,3-dimethyl-1H-pyrazole-4-carbonyl)-3-methyl-1H-benzo[d] imidazol-2(3H)-one (recombinant His-tagged enzyme, pH 7.0, 30°C); Homo sapiens [Xu 2015]
- 0.00067 mM for enzyl-5-(5-hydroxy-1,3-dimethyl-1H-pyrazole-4-carbonyl)-3-methyl-1H-benzo[d] imidazol-2(3H)-one (recombinant His-tagged enzyme, pH 7.0, 30°C); Homo sapiens [Xu 2015]
- 0.00068 mM for 2-(2-nitro-4-trifluoromethylbenzoyl)cyclohexane-1,3-dione (pH 7.0, 30°C, recombinant His-tagged enzyme); Homo sapiens [Xu 2015]
- 0.00072 mM for 5-(5-hydroxy-1,3-dimethyl-1H-pyrazole-4-carbonyl)-1,3-dipropyl-1H-benzo[d] imidazol-2(3H)-one (recombinant His-tagged enzyme, pH 7.0, 30°C); Homo sapiens [Xu 2015]
- 0.00074 mM for 1-ethyl-5-(5-hydroxy-1,3-dimethyl-1H-pyrazole-4-carbonyl)-3-propyl-1H-benzo[d] imidazol-2(3H)-one (recombinant His-tagged enzyme, pH 7.0, 30°C); Homo sapiens [Xu 2015]
- 0.00075 mM for 5-hydroxy-2,2,6,6-tetramethyl-4-(3-phenylpropanoyl)cyclohex-4-ene-1,3-dione (grandiflorone, most active naturally occurring beta-triketone); Arabidopsis thaliana [Dayan 2009]
- 0.00088 mM for 3-ethyl-5-(5-hydroxy-1,3-dimethyl-1H-pyrazole-4-carbonyl)-1-propyl-1H-benzo[d] imidazol-2(3H)-one (recombinant His-tagged enzyme, pH 7.0, 30°C); Homo sapiens [Xu 2015]
- 0.00093 mM for 1-cyclopentyl-5-(5-hydroxy-1,3-dimethyl-1H-pyrazole-4-carbonyl)-3-methyl-1H-benzo[d] imidazol-2(3H)-one (recombinant His-tagged enzyme, pH 7.0, 30°C); Homo sapiens [Xu 2015]
- 0.00094 mM for 1,3-diethyl-5-(5-hydroxy-1,3-dimethyl-1H-pyrazole-4-carbonyl)-1H-benzo[d] imidazol-2(3H)-one (recombinant His-tagged enzyme, pH 7.0, 30°C); Homo sapiens [Xu 2015]
- 0.00094 mM for 5-(5-hydroxy-1,3-dimethyl-1H-pyrazole-4-carbonyl)-1-isopropyl-3-methyl-1H-benzo[d] imidazol-2(3H)-one (recombinant His-tagged enzyme, pH 7.0, 30°C); Homo sapiens [Xu 2015]
- 0.00096 mM for 4-hexanoyl-5-hydroxy-2,2,6,6-tetramethylcyclohex-4-ene-1,3-dione; Arabidopsis thaliana [Dayan 2009]
- 0.00097 mM for 1-ethyl-5-(5-hydroxy-1,3-dimethyl-1H-pyrazole-4-carbonyl)-3-methyl-1H-benzo[d] imidazol-2(3H)-one (recombinant His-tagged enzyme, pH 7.0, 30°C); Homo sapiens [Xu 2015]
- 0.00097 mM for 3-ethyl-5-(5-hydroxy-1,3-dimethyl-1H-pyrazole-4-carbonyl)-1-isopropyl-1H-benzo[d] imidazol-2(3H)-one (recombinant His-tagged enzyme, pH 7.0, 30°C); Homo sapiens [Xu 2015]
- 0.00099 mM for 1-tert-butyl-5-(5-hydroxy-1,3-dimethyl-1H-pyrazole-4-carbonyl)-3-methyl-1H-benzo [d] imidazol-2(3H)-one (recombinant His-tagged enzyme, pH 7.0, 30°C); Homo sapiens [Xu 2015]
- 0.00099 mM for 5-(5-hydroxy-1,3-dimethyl-1H-pyrazole-4-carbonyl)-3-methyl-1-p-tolyl-1H-benzo[d] imidazol-2(3H)-one (recombinant His-tagged enzyme, pH 7.0, 30°C); Homo sapiens [Xu 2015]
- 0.00103 mM for 5-(5-hydroxy-1,3-dimethyl-1H-pyrazole-4-carbonyl)-3-methyl-1-propyl-1H-benzo[d] imidazol-2(3H)-one (recombinant His-tagged enzyme, pH 7.0, 30°C); Homo sapiens [Xu 2015]
- 0.00119 mM for 5-(5-hydroxy-1,3-dimethyl-1H-pyrazole-4-carbonyl)-1-isopropyl-3-propyl-1H-benzo[d] imidazol-2(3H)-one (recombinant His-tagged enzyme, pH 7.0, 30°C); Homo sapiens [Xu 2015]
- 0.0014 mM for pyrasulfotole (pH not specified in the publication, 25°C); Arabidopsis thaliana [BRENDA reference 764949]
- 0.00227 mM for 4-(3-cyclohexylpropanoyl)-5-hydroxy-2,2,6-trimethyl-6-(3-methylbut-2-enyl)cyclohex-4-ene-1,3-dione; Arabidopsis thaliana [Dayan 2009]
- 0.00234 mM for benzobicyclon hydrolysate (recombinant enzyme); Coptis japonica var. dissecta [Liang 2008]
- 0.0025 mM for tembotrione (pH 6, 35°C); Sphingobium sp. [Liu 2020]
- 0.00271 mM for 5-(5-hydroxy-1,3-dimethyl-1H-pyrazole-4-carbonyl)-1-isobutyl-3-methyl-1H-benzo[d] imidazol-2(3H)-one (recombinant His-tagged enzyme, pH 7.0, 30°C); Homo sapiens [Xu 2015]
- 0.0042 mM for mesotrione (pH 6, 35°C); Sphingobium sp. [Liu 2020]
- 0.0052 mM for topramezone (pH 6, 35°C); Sphingobium sp. [Liu 2020]
- 0.00675 mM for 4-(2,4-dichlorobenzyl)-1,3-dimethyl-5-hydroxypyrazole (recombinant enzyme); Coptis japonica var. dissecta [Liang 2008]
- 0.0087 mM for isoxaflutole (pH 6, 35°C); Sphingobium sp. [Liu 2020]
- 0.0118 mM for 5-hydroxy-2,2,6,6-tetramethyl-4-(3-methylbutanoyl)cyclohex-4-ene-1,3-dione; Arabidopsis thaliana [Dayan 2009]
- 0.0143 mM for 5-hydroxy-2,2,6,6-tetramethyl-4-(2-methylbutanoyl)cyclohex-4-ene-1,3-dione; Arabidopsis thaliana [Dayan 2009]
- 0.0189 mM for 5-hydroxy-2,2,6,6-tetramethyl-4-(2-phenylacetyl)cyclohex-4-ene-1,3-dione; Arabidopsis thaliana [Dayan 2009]
- 0.0445 mM for 5-hydroxy-4-isobutyryl-2,2,6,6-tetramethylcyclohex-4-ene-1,3-dione; Arabidopsis thaliana [Dayan 2009]
- 0.0731 mM for pinocembrin (pH and temperature not specified in the publication); Sus scrofa [Chiari 2015]
- for 3,3,5,5-tetramethyl-2,4,6-trioxocyclohexyl 3-methylbutanoate (IC50 value above 50 microM); Arabidopsis thaliana [Dayan 2009]
- for 3-(2-cyclohexylethyl)-5,5,7,7-tetramethylbenzo[d]isoxazole-4,6(5H,7H)-dione (IC50 value above 50 microM); Arabidopsis thaliana [Dayan 2009]
- for 3-cyclohexyl-1-(2,4,6-trihydroxy-3-(3-methylbut-2-enyl)phenyl)propan-1-one (IC50 value above 50 microM); Arabidopsis thaliana [Dayan 2009]
- for 4-(cyclohexanecarbonyl)-5-hydroxy-2,2,6,6-tetramethylcyclohex-4-ene-1,3-dione (IC50 value above 50 microM); Arabidopsis thaliana [Dayan 2009]
- for 4-acetyl-5-hydroxy-2,2,6,6-tetramethylcyclohex-4-ene-1,3-dione (IC50 value above 50 microM); Arabidopsis thaliana [Dayan 2009]
- for 4-dodecanoyl-5-hydroxy-2,2,6,6-tetrakis(3-methylbut-2-enyl)cyclohex-4-ene-1,3-dione (IC50 value above 50 microM); Arabidopsis thaliana [Dayan 2009]
- for 5-hydroxy-4-isobutyryl-2,2,6,6-tetrakis(3-methylbut-2-enyl)cyclohex-4-ene-1,3-dione (IC50 value above 50 microM); Arabidopsis thaliana [Dayan 2009]

KM:
- Kd value for 4-hydroxyphenylpyruvate with 4-hydroxyphenylpyruvate dioxygenase Fe2+ is 29 microM, whereas the binding constant for phenylpyruvate is determined to be 319 microM; Arabidopsis thaliana [Purpero 2006]
- the Km-value is the same at 25°C and at 38°C; Sus scrofa [Buckthal 1987, Roche 1982]
- 0.0017 mM for 4-hydroxyphenylpyruvate (mutant V218L/A327R/I340E/L359M , pH 7, 25°C); Avena sativa [Hawkes 2019]
- 0.00187 mM for 4-hydroxyphenylpyruvate (wild-type, pH 7, 25°C); Arabidopsis thaliana [Lin 2019b]
- 0.002 mM for 4-hydroxyphenylpyruvate (mutant V218I/A327R/I340E/L359M, pH 7, 25°C); Avena sativa [Hawkes 2019]
- 0.0026 mM for 4-hydroxyphenylpyruvate (mutant A327R/L359M, pH 7, 25°C); Avena sativa [Hawkes 2019]
- 0.00304 mM for 4-hydroxyphenylpyruvate (pH 7, 25°C); Arabidopsis thaliana [Hawkes 2019]
- 0.0031 mM for 4-hydroxyphenylpyruvate (mutant V218I/A327R/L359M, pH 7, 25°C); Avena sativa [Hawkes 2019]
- 0.0043 mM for 4-hydroxyphenylpyruvate; Echinochloa crus-galli [Lin 2002]
- 0.0043 mM for 4-hydroxyphenylpyruvate (mutant L359M, pH 7, 25°C); Avena sativa [Hawkes 2019]
- 0.0048 mM for 4-hydroxyphenylpyruvate (wild-type, pH 7, 25°C); Avena sativa [Hawkes 2019]
- 0.0053 mM for 4-hydroxyphenylpyruvate (mutant S267A, pH 7, 25°C); Arabidopsis thaliana [Lin 2019b]
- 0.0069 mM for 4-hydroxyphenylpyruvate (activity is measured polarographically, assays include 0.5 microM of enzyme, 500 microM betaME, Fe2+ stoichiometric with enzyme, and 400 microM 4-hydroxyophenylpyruvate in 20 mM HEPES at pH 7.0 at 4°C); Arabidopsis thaliana [Purpero 2006]
- 0.0075 mM for 4-hydroxyphenylpyruvate (recombinant wild-type enzyme, pH and temperature not specified in the publication); Arabidopsis thaliana [Raspail 2011]
- 0.0087 mM for 4-hydroxyphenylpyruvate (pH 7.0, 25°C, mutant P243T); Streptomyces avermitilis [Shah 2011]
- 0.009 mM for 4-hydroxyphenylpyruvate (recombinant mutant S246A, pH and temperature not specified in the publication); Arabidopsis thaliana [Raspail 2011]
- 0.0091 mM for 4-hydroxyphenylpyruvate (mutant F381A, pH 7, 25°C); Arabidopsis thaliana [Lin 2019b]
- 0.0108 mM for 4-hydroxyphenylpyruvate (mutant N282A, pH 7, 25°C); Arabidopsis thaliana [Lin 2019b]
- 0.0143 mM for 4-hydroxyphenylpyruvate (mutant V218I/A327R/I340E/L359M/G411A, pH 7, 25°C); Avena sativa [Hawkes 2019]
- 0.015 mM for 4-hydroxyphenylpyruvate (pH 7.0, 25°C, mutant N245Q); Streptomyces avermitilis [Shah 2011]
- 0.0157 mM for 4-hydroxyphenylpyruvate (mutant N423A, pH 7, 25°C); Arabidopsis thaliana [Lin 2019b]
- 0.025 mM for 4-hydroxyphenylpyruvate (enzyme form 1); Homo sapiens [Rundgren 1977a]
- 0.027 mM for (4-hydroxyphenyl)-pyruvate (pH 7.0, 25°C); Streptomyces avermitilis [Johnson-Winters 2003]
- 0.027 mM for 4-hydroxyphenylpyruvate (enzyme form 2); Homo sapiens [Rundgren 1977a]
- 0.027 mM for 4-hydroxyphenylpyruvate (pH 7.0, 25°C, wild-type enzyme and mutant N245I); Streptomyces avermitilis [Shah 2011]
- 0.029 mM for 4-hydroxyphenylpyruvate (enzyme form 3); Homo sapiens [Rundgren 1977a]
- 0.03 mM for 4-hydroxyphenylpyruvate; Pseudomonas sp., Homo sapiens [Lindstedt 1987b, Lindblad 1977]
- 0.0303 mM for 4-hydroxyphenylpyruvate (mutant Q307A, pH 7, 25°C); Arabidopsis thaliana [Lin 2019b]
- 0.0309 mM for 4-hydroxyphenylpyruvate (mutant G413W, pH 7, 25°C); Avena sativa [Hawkes 2019]
- 0.0389 mM for 4-hydroxyphenylpyruvate (mutant G411A, pH 7, 25°C); Avena sativa [Hawkes 2019]
- 0.04 mM for 4-hydroxyphenylpyruvate; Sus scrofa, Canis lupus familiaris [Buckthal 1987, Abbott 1974]
- 0.041 mM for 4-hydroxyphenylpyruvate; Sus scrofa [Forbes 1994]
- 0.0432 mM for 4-hydroxyphenylpyruvate; Coptis japonica var. dissecta [Liang 2008]
- 0.047 mM for 4-hydroxyphenylpyruvate (pH 7.0, 25°C, mutant S230A); Streptomyces avermitilis [Shah 2011]
- 0.05 mM for 3,4-Dihydroxyphenylpyruvate; Rattus norvegicus [Fellman 1972]
- 0.05 mM for 4-hydroxyphenylpyruvate; Rattus norvegicus [Fellman 1972]
- 0.05 mM for 4-hydroxytetrafluorophenylpyruvate; Sus scrofa [Forbes 1994]
- 0.05 mM for O2; Homo sapiens [Lindstedt 1987a, Lindblad 1977]
- 0.06 mM for phenylpyruvate; Rattus norvegicus [Fellman 1972]
- 0.066 mM for phenylpyruvate; Sus scrofa [Forbes 1994]
- 0.069 mM for O2 (pH 7.0, 25°C); Streptomyces avermitilis [Johnson-Winters 2003]
- 0.07 mM for 4-hydroxyphenylpyruvate (pH 6.5, 37°C, mutant DELTAL381); Homo sapiens [Lin 2013]
- 0.075 mM for 4-hydroxyphenylpyruvate; Daucus carota [Garcia 2000]
- 0.077 mM for 4-hydroxyphenylpyruvate (wild-type, pH 7,20°C); Arabidopsis thaliana [Schindler 2019]
- 0.08 mM for 4-hydroxyphenylpyruvate (pH 6.5, 37°C, wild-type enzyme and mutant DELTAG388); Homo sapiens [Lin 2013]
- 0.083 mM for 4-hydroxyphenylpyruvate (pH 6, 35°C); Sphingobium sp. [Liu 2020]
- 0.09 mM for 4-hydroxyphenylpyruvate (pH 6.5, 37°C, mutant DELTAL385); Homo sapiens [Lin 2013]
- 0.0904 mM for 4-hydroxyphenylpyruvate (mutant Q293A, pH 7, 25°C); Arabidopsis thaliana [Lin 2019b]
- 0.098 mM for 4-hydroxyphenylpyruvate (mutant M335H/P336A/P339T/T341D/E363Q/E426Q, pH 7,20°C); Arabidopsis thaliana [Schindler 2019]
- 0.1 mM for O2; Rattus norvegicus [Fellman 1972]
- 0.11 mM for 4-hydroxyphenylpyruvate (pH 6.5, 37°C, mutant E254D); Homo sapiens [Lin 2013]
- 0.115 mM for oxygen (activity is measured polarographically, assays include 0.5 microM of enzyme, 500 microM betaME, Fe2+ stoichiometric with enzyme, and 400 microM 4-hydroxyophenylpyruvate in 20 mM HEPES at pH 7.0 at 4°C); Arabidopsis thaliana [Purpero 2006]
- 0.12 mM for 4-hydroxyphenylpyruvate (pH 6.5, 37°C, mutant DELTAG379); Homo sapiens [Lin 2013]
- 0.134 mM for 4-hydroxyphenylpyruvate (mutant M335H/P336A/E363Q, pH 7,20°C); Arabidopsis thaliana [Schindler 2019]
- 0.142 mM for 4-hydroxyphenylpyruvate (pH 7.0, 50°C); Picrophilus torridus [Frick 2014]
- 0.153 mM for 4-hydroxyphenylpyruvate (recombinant mutant N261D, pH and temperature not specified in the publication); Arabidopsis thaliana [Raspail 2011]
- 0.2 mM for 4-hydroxyphenylpyruvate (mutant Q334N, pH 6.5, 37°C); Homo sapiens [Huang 2021]
- 0.2 mM for 4-hydroxyphenylpyruvate (wild-type, pH 6.5, 37°C); Homo sapiens [Huang 2021]
- 0.24 mM for 4-hydroxyphenylpyruvate (pH 6.5, 37°C, mutant R378K); Homo sapiens [Lin 2013]
- 0.25 mM for 3-thienylpyruvate; Sus scrofa [Forbes 1994]
- 0.286 mM for 4-hydroxyphenylpyruvate (recombinant mutant Q358E, pH and temperature not specified in the publication); Arabidopsis thaliana [Raspail 2011]
- 0.3 mM for 4-hydroxyphenylpyruvate (mutant N363A, pH 6.5, 37°C); Homo sapiens [Huang 2021]
- 0.3 mM for 4-hydroxyphenylpyruvate (mutant Q334A, pH 6.5, 37°C); Homo sapiens [Huang 2021]
- 0.3 mM for 4-hydroxyphenylpyruvate (pH 6.5, 37°C, mutant DELTAN380); Homo sapiens [Lin 2013]
- 0.32 mM for 4-hydroxyphenylpyruvate (pH 7,20°C); Zea mays [Schindler 2019]
- 0.4 mM for 4-hydroxyphenylpyruvate (mutant N363Q, pH 6.5, 37°C); Homo sapiens [Huang 2021]
- 0.452 mM for 4-hydroxyphenylpyruvate (recombinant mutant Q272E, pH and temperature not specified in the publication); Arabidopsis thaliana [Raspail 2011]
- 0.5 mM for 2-thienylpyruvate; Sus scrofa [Forbes 1994]
- 0.5 mM for 4-hydroxyphenylpyruvate; Frog [Abbott 1974]
- 0.5 mM for 4-hydroxyphenylpyruvate (mutant N363D, pH 6.5, 37°C); Homo sapiens [Huang 2021]
- 0.5 mM for 4-hydroxyphenylpyruvate (mutant Q334A/N363D, pH 6.5, 37°C); Homo sapiens [Huang 2021]
- 0.5 mM for 4-hydroxyphenylpyruvate (mutant Q334N/N363Q, pH 6.5, 37°C); Homo sapiens [Huang 2021]
- 0.5 mM for phenylpyruvate; Pseudomonas sp., Homo sapiens [Lindstedt 1987b, Lindblad 1977]
- 0.52 mM for phenylpyruvate; Pseudomonas sp. [Lindstedt 1977]
- 0.551 mM for 4-hydroxyphenylpyruvate (recombinant mutant Q286E, pH and temperature not specified in the publication); Arabidopsis thaliana [Raspail 2011]
- 0.6 mM for 4-hydroxyphenylpyruvate (mutant Q334A/N363Q, pH 6.5, 37°C); Homo sapiens [Huang 2021]
- 0.9 mM for 4-hydroxyphenylpyruvate (mutant Q265E, pH 6.5, 37°C); Homo sapiens [Huang 2021]
- 11 mM for 4-hydroxyphenylpyruvate (Solvent is H2O. Steady-state analyses of 4-hydroxyphenylpyruvate dioxygenase using proteo-HPP, 2,3,5,6-tetradeutero-HPP, and proteo-HPP in deuterium oxide are carried out in 1 ml assays on a Hasetech oxygen electrode. The assay mixture include ferrous sulfate (10 microM), DTT (1mM), HPPD (500 nM), and HPP (0-1 mM) in 20 mM HEPES, pH (pD) 7.0, under conditions of atmospheric oxygen (350 microM at 5°C)); Streptomyces avermitilis [Johnson-Winters 2005]
- 22 mM for 4-hydroxyphenylpyruvate (Solvent is H2O. Steady-state analyses of 4-hydroxyphenylpyruvate dioxygenase using proteo-HPP, 2,3,5,6-tetradeutero-HPP, and proteo-HPP in deuterium oxide are carried out in 1 ml assays on a Hasetech oxygen electrode. The assay mixture include ferrous sulfate (10 microM), DTT (1mM), HPPD (500 nM), and HPP (0-1 mM) in 20 mM HEPES, pH (pD) 7.0, under conditions of atmospheric oxygen (350 microM at 5°C)); Streptomyces avermitilis [Johnson-Winters 2005]
- 54 mM for 4-hydroxyphenylpyruvate (Solvent is D2O. Steady-state analyses of 4-hydroxyphenylpyruvate dioxygenase using proteo-HPP, 2,3,5,6-tetradeutero-HPP, and proteo-HPP in deuterium oxide are carried out in 1 ml assays on a Hasetech oxygen electrode. The assay mixture include ferrous sulfate (10 microM), DTT (1mM), HPPD (500 nM), and HPP (0-1 mM) in 20 mM HEPES, pH (pD) 7.0, under conditions of atmospheric oxygen (350 microM at 5°C)); Streptomyces avermitilis [Johnson-Winters 2005]

kcat:
- 0.014 s-1 for 4-hydroxyphenylpyruvate (mutant Q293A, pH 7, 25°C); Arabidopsis thaliana [Lin 2019b]
- 0.03 s-1 for 4-hydroxyphenylpyruvate (pH 7.0, 25°C, mutant N245Q); Streptomyces avermitilis [Shah 2011]
- 0.039 s-1 for 4-hydroxyphenylpyruvate (mutant N282A, pH 7, 25°C); Arabidopsis thaliana [Lin 2019b]
- 0.06 s-1 for 4-hydroxyphenylpyruvate (mutant Q334N, pH 6.5, 37°C); Homo sapiens [Huang 2021]
- 0.06 s-1 for 4-hydroxyphenylpyruvate (pH 6.5, 37°C, mutant E254D); Homo sapiens [Lin 2013]
- 0.065 s-1 for 4-hydroxyphenylpyruvate (activity is measured polarographically, assays include 0.5 microM of enzyme, 500 microM betaME, Fe2+ stoichiometric with enzyme, and 400 microM 4-hydroxyophenylpyruvate in 20 mM HEPES at pH 7.0 at 4°C); Arabidopsis thaliana [Purpero 2006]
- 0.07 s-1 for 4-hydroxyphenylpyruvate (pH 6.5, 37°C, mutant R378K); Homo sapiens [Lin 2013]
- 0.09 s-1 for 4-hydroxyphenylpyruvate (mutant Q334N/N363Q, pH 6.5, 37°C); Homo sapiens [Huang 2021]
- 0.1 s-1 for 4-hydroxyphenylpyruvate (mutant Q265E, pH 6.5, 37°C); Homo sapiens [Huang 2021]
- 0.1 s-1 for 4-hydroxyphenylpyruvate (pH 6.5, 37°C, mutant DELTAG379); Homo sapiens [Lin 2013]
- 0.1 s-1 for 4-hydroxyphenylpyruvate (recombinant mutant Q286E, pH and temperature not specified in the publication); Arabidopsis thaliana [Raspail 2011]
- 0.116 s-1 for 4-hydroxyphenylpyruvate (mutant M335H/P336A/P339T/T341D/E363Q/E426Q, pH 7,20°C); Arabidopsis thaliana [Schindler 2019]
- 0.176 s-1 for 4-hydroxyphenylpyruvate (mutant Q307A, pH 7, 25°C); Arabidopsis thaliana [Lin 2019b]
- 0.177 s-1 for 4-hydroxyphenylpyruvate (mutant M335H/P336A/E363Q, pH 7,20°C); Arabidopsis thaliana [Schindler 2019]
- 0.183 s-1 for 4-hydroxyphenylpyruvate (wild-type, pH 7,20°C); Arabidopsis thaliana [Schindler 2019]
- 0.2 s-1 for 4-hydroxyphenylpyruvate (mutant Q334A/N363D, pH 6.5, 37°C); Homo sapiens [Huang 2021]
- 0.2 s-1 for 4-hydroxyphenylpyruvate (mutant Q334A/N363Q, pH 6.5, 37°C); Homo sapiens [Huang 2021]
- 0.2 s-1 for 4-hydroxyphenylpyruvate (recombinant mutant Q272E, pH and temperature not specified in the publication); Arabidopsis thaliana [Raspail 2011]
- 0.2 s-1 for 4-hydroxyphenylpyruvate (recombinant mutant S246A, pH and temperature not specified in the publication); Arabidopsis thaliana [Raspail 2011]
- 0.249 s-1 for 4-hydroxyphenylpyruvate (mutant S267A, pH 7, 25°C); Arabidopsis thaliana [Lin 2019b]
- 0.3 s-1 for 4-hydroxyphenylpyruvate (mutant N363D, pH 6.5, 37°C); Homo sapiens [Huang 2021]
- 0.3 s-1 for 4-hydroxyphenylpyruvate (mutant N363Q, pH 6.5, 37°C); Homo sapiens [Huang 2021]
- 0.3 s-1 for 4-hydroxyphenylpyruvate (recombinant mutant N261D, pH and temperature not specified in the publication); Arabidopsis thaliana [Raspail 2011]
- 0.5 s-1 for 4-hydroxyphenylpyruvate (pH 6.5, 37°C, mutant DELTAN380); Homo sapiens [Lin 2013]
- 0.51 s-1 for 4-hydroxyphenylpyruvate (pH 7,20°C); Zea mays [Schindler 2019]
- 0.545 s-1 for 4-hydroxyphenylpyruvate (mutant N423A, pH 7, 25°C); Arabidopsis thaliana [Lin 2019b]
- 0.6 s-1 for 4-hydroxyphenylpyruvate (mutant N363A, pH 6.5, 37°C); Homo sapiens [Huang 2021]
- 0.64 s-1 for 4-hydroxyphenylpyruvate (pH 7.0, 25°C, mutant N245I); Streptomyces avermitilis [Shah 2011]
- 0.924 s-1 for 4-hydroxyphenylpyruvate (mutant F381A, pH 7, 25°C); Arabidopsis thaliana [Lin 2019b]
- 1 s-1 for 4-hydroxyphenylpyruvate (mutant Q334A, pH 6.5, 37°C); Homo sapiens [Huang 2021]
- 1 s-1 for 4-hydroxyphenylpyruvate (pH 6.5, 37°C, mutant DELTAL381); Homo sapiens [Lin 2013]
- 1.079 s-1 for 4-hydroxyphenylpyruvate (wild-type, pH 7, 25°C); Arabidopsis thaliana [Lin 2019b]
- 1.25 s-1 for 4-hydroxyphenylpyruvate (mutant V218I/A327R/I340E/L359M/G411A, pH 7, 25°C); Avena sativa [Hawkes 2019]
- 1.4 s-1 for 4-hydroxyphenylpyruvate (pH 6.5, 37°C, mutant DELTAG388 and DELTAL385); Homo sapiens [Lin 2013]
- 1.8 s-1 for 4-hydroxyphenylpyruvate (recombinant wild-type enzyme, pH and temperature not specified in the publication); Arabidopsis thaliana [Raspail 2011]
- 15 s-1 for 4-hydroxyphenylpyruvate (pH 6, 35°C); Sphingobium sp. [Liu 2020]
- 2 s-1 for 4-hydroxyphenylpyruvate (wild-type, pH 6.5, 37°C); Homo sapiens [Huang 2021]
- 2.1 s-1 for 4-hydroxyphenylpyruvate (pH 7.0, 25°C, mutant P243T); Streptomyces avermitilis [Shah 2011]
- 2.1 s-1 for 4-hydroxyphenylpyruvate (recombinant mutant Q358E, pH and temperature not specified in the publication); Arabidopsis thaliana [Raspail 2011]
- 2.2 s-1 for 4-hydroxyphenylpyruvate (pH 6.5, 37°C, wild-type enzyme); Homo sapiens [Lin 2013]
- 2.8 s-1 for 4-hydroxyphenylpyruvate (pH 7.0, 25°C, mutant S230A); Streptomyces avermitilis [Shah 2011]
- 3.52 s-1 for 4-hydroxyphenylpyruvate (mutant A327R/L359M, pH 7, 25°C); Avena sativa [Hawkes 2019]
- 4.25 s-1 for 4-hydroxyphenylpyruvate (wild-type, pH 7, 25°C); Arabidopsis thaliana [Hawkes 2019]
- 4.54 s-1 for 4-hydroxyphenylpyruvate (mutant V218I/A327R/L359M, pH 7, 25°C); Avena sativa [Hawkes 2019]
- 4.54 s-1 for 4-hydroxyphenylpyruvate (mutant V218L/A327R/I340E/L359M , pH 7, 25°C); Avena sativa [Hawkes 2019]
- 4.96 s-1 for 4-hydroxyphenylpyruvate (mutant G411A, pH 7, 25°C); Avena sativa [Hawkes 2019]
- 4.99 s-1 for 4-hydroxyphenylpyruvate (mutant V218I/A327R/I340E/L359M, pH 7, 25°C); Avena sativa [Hawkes 2019]
- 5.04 s-1 for 4-hydroxyphenylpyruvate (mutant L359M, pH 7, 25°C); Avena sativa [Hawkes 2019]
- 6.8 s-1 for (4-hydroxyphenyl)-pyruvate; Streptomyces avermitilis [Johnson-Winters 2003]
- 6.8 s-1 for 4-hydroxyphenylpyruvate (pH 7.0, 25°C, wild-type enzyme); Streptomyces avermitilis [Shah 2011]
- 6.97 s-1 for 4-hydroxyphenylpyruvate (mutant G413W, pH 7, 25°C); Avena sativa [Hawkes 2019]
- 7.27 s-1 for 4-hydroxyphenylpyruvate (wild-type, pH 7, 25°C); Avena sativa [Hawkes 2019]
- 8.25 s-1 for 4-hydroxyphenylpyruvate (mutant P315R/R328A/L347M, pH 7, 25°C); Arabidopsis thaliana [Hawkes 2019]
- 9.9 s-1 for 4-hydroxyphenylpyruvate (pH 7.0, 50°C); Picrophilus torridus [Frick 2014]

kcat/KM:
- 0.15 mM-1 s-1 for 4-hydroxyphenylpyruvate (mutant Q293A, pH 7, 25°C); Arabidopsis thaliana [Lin 2019b]
- 0.2 mM-1 s-1 for 4-hydroxyphenylpyruvate (mutant Q265E, pH 6.5, 37°C); Homo sapiens [Huang 2021]
- 0.2 mM-1 s-1 for 4-hydroxyphenylpyruvate (mutant Q334N/N363Q, pH 6.5, 37°C); Homo sapiens [Huang 2021]
- 0.27 mM-1 s-1 for 4-hydroxyphenylpyruvate (pH 6.5, 37°C, mutant R378K); Homo sapiens [Lin 2013]
- 0.3 mM-1 s-1 for 4-hydroxyphenylpyruvate (mutant Q334A/N363Q, pH 6.5, 37°C); Homo sapiens [Huang 2021]
- 0.3 mM-1 s-1 for 4-hydroxyphenylpyruvate (mutant Q334N, pH 6.5, 37°C); Homo sapiens [Huang 2021]
- 0.5 mM-1 s-1 for 4-hydroxyphenylpyruvate (mutant Q334A/N363D, pH 6.5, 37°C); Homo sapiens [Huang 2021]
- 0.57 mM-1 s-1 for 4-hydroxyphenylpyruvate (pH 6.5, 37°C, mutant E254D); Homo sapiens [Lin 2013]
- 0.6 mM-1 s-1 for 4-hydroxyphenylpyruvate (mutant N363D, pH 6.5, 37°C); Homo sapiens [Huang 2021]
- 0.7 mM-1 s-1 for 4-hydroxyphenylpyruvate (mutant N363Q, pH 6.5, 37°C); Homo sapiens [Huang 2021]
- 0.9 mM-1 s-1 for 4-hydroxyphenylpyruvate (pH 6.5, 37°C, mutant DELTAG379); Homo sapiens [Lin 2013]
- 1.5 mM-1 s-1 for 4-hydroxyphenylpyruvate (pH 6.5, 37°C, mutant DELTAN380); Homo sapiens [Lin 2013]
- 10 mM-1 s-1 for 4-hydroxyphenylpyruvate (wild-type, pH 6.5, 37°C); Homo sapiens [Huang 2021]
- 101.5 mM-1 s-1 for 4-hydroxyphenylpyruvate (mutant F381A, pH 7, 25°C); Arabidopsis thaliana [Lin 2019b]
- 1210 mM-1 s-1 for 4-hydroxyphenylpyruvate (mutant L359M, pH 7, 25°C); Avena sativa [Hawkes 2019]
- 1370 mM-1 s-1 for 4-hydroxyphenylpyruvate (mutant A327R/L359M, pH 7, 25°C); Avena sativa [Hawkes 2019]
- 14 mM-1 s-1 for 4-hydroxyphenylpyruvate (pH 6.5, 37°C, mutant DELTAL381); Homo sapiens [Lin 2013]
- 140 mM-1 s-1 for 4-hydroxyphenylpyruvate (mutant G411A, pH 7, 25°C); Avena sativa [Hawkes 2019]
- 1410 mM-1 s-1 for 4-hydroxyphenylpyruvate (pH 7, 25°C); Arabidopsis thaliana [Hawkes 2019]
- 1570 mM-1 s-1 for 4-hydroxyphenylpyruvate (wild-type, pH 7, 25°C); Avena sativa [Hawkes 2019]
- 16 mM-1 s-1 for 4-hydroxyphenylpyruvate (pH 6.5, 37°C, mutant DELTAL385); Homo sapiens [Lin 2013]
- 1610 mM-1 s-1 for 4-hydroxyphenylpyruvate (mutant V218I/A327R/L359M, pH 7, 25°C); Avena sativa [Hawkes 2019]
- 17 mM-1 s-1 for 4-hydroxyphenylpyruvate (pH 6.5, 37°C, mutant DELTAG388); Homo sapiens [Lin 2013]
- 181.2 mM-1 s-1 for 4-hydroxyphenylpyruvate (pH 6, 35°C); Sphingobium sp. [Liu 2020]
- 2 mM-1 s-1 for 4-hydroxyphenylpyruvate (mutant N363A, pH 6.5, 37°C); Homo sapiens [Huang 2021]
- 2.4 mM-1 s-1 for 4-hydroxyphenylpyruvate (pH 7.0, 25°C, mutant N245Q); Streptomyces avermitilis [Shah 2011]
- 230 mM-1 s-1 for 4-hydroxyphenylpyruvate (mutant G413W, pH 7, 25°C); Avena sativa [Hawkes 2019]
- 24 mM-1 s-1 for 4-hydroxyphenylpyruvate (pH 7.0, 25°C, mutant N245I); Streptomyces avermitilis [Shah 2011]
- 241 mM-1 s-1 for 4-hydroxyphenylpyruvate (pH 7.0, 25°C, mutant P243T); Streptomyces avermitilis [Shah 2011]
- 2510 mM-1 s-1 for 4-hydroxyphenylpyruvate (mutant V218I/A327R/I340E/L359M, pH 7, 25°C); Avena sativa [Hawkes 2019]
- 254 mM-1 s-1 for 4-hydroxyphenylpyruvate (pH 7.0, 25°C, wild-type enzyme); Streptomyces avermitilis [Shah 2011]
- 2660 mM-1 s-1 for 4-hydroxyphenylpyruvate (mutant V218L/A327R/I340E/L359M , pH 7, 25°C); Avena sativa [Hawkes 2019]
- 29 mM-1 s-1 for 4-hydroxyphenylpyruvate (pH 6.5, 37°C, wild-type enzyme); Homo sapiens [Lin 2013]
- 3.6 mM-1 s-1 for 4-hydroxyphenylpyruvate (mutant N282A, pH 7, 25°C); Arabidopsis thaliana [Lin 2019b]
- 34.8 mM-1 s-1 for 4-hydroxyphenylpyruvate (mutant N423A, pH 7, 25°C); Arabidopsis thaliana [Lin 2019b]
- 4 mM-1 s-1 for 4-hydroxyphenylpyruvate (mutant Q334A, pH 6.5, 37°C); Homo sapiens [Huang 2021]
- 46.7 mM-1 s-1 for 4-hydroxyphenylpyruvate (mutant S267A, pH 7, 25°C); Arabidopsis thaliana [Lin 2019b]
- 5.8 mM-1 s-1 for 4-hydroxyphenylpyruvate (mutant Q307A, pH 7, 25°C); Arabidopsis thaliana [Lin 2019b]
- 577 mM-1 s-1 for 4-hydroxyphenylpyruvate (wild-type, pH 7, 25°C); Arabidopsis thaliana [Lin 2019b]
- 60 mM-1 s-1 for 4-hydroxyphenylpyruvate (pH 7.0, 25°C, mutant S230A); Streptomyces avermitilis [Shah 2011]
- 69.7 mM-1 s-1 for 4-hydroxyphenylpyruvate (pH 7.0, 50°C); Picrophilus torridus [Frick 2014]
- 90 mM-1 s-1 for 4-hydroxyphenylpyruvate (mutant V218I/A327R/I340E/L359M/G411A, pH 7, 25°C); Avena sativa [Hawkes 2019]

References:
[Buckthal 1987] Buckthal, D.J.; Roche, P.A.; Moorehead, T.J.; Forbes, B.J.R.; Hamilton, G.A. 4-Hydroxyphenylpyruvate dioxygenase from pig liver (1987), Methods Enzymol., 142, 132-138.
[Lindstedt 1987a] Lindstedt, S.; Odelhoeg, B. 4-Hydroxyphenylpyruvate dioxygenase from human liver (1987), Methods Enzymol., 142, 139-142.
[Lindstedt 1987b] Lindstedt, S.; Odelhoeg, B. 4-Hydroxyphenylpyruvate dioxygenase from Pseudomonas (1987), Methods Enzymol., 142, 143-148.
[Roche 1982] Roche, P.A.; Moorehead, T.J.; Hamilton, G.A. Purification and properties of hog liver 4-hydroxyphenylpyruvate dioxygenase (1982), Arch. Biochem. Biophys., 216, 62-73.
[Lin 2002] Lin, Y.L.; Huang, J.L.; Wu, C.S.; Liu, H.G.; Yang, D.Y. Design, synthesis, and evaluation of postulated transient intermediate and substrate analogues as inhibitors of 4-hydroxyphenylpyruvate dioxygenase (2002), Bioorg. Med. Chem. Lett., 12, 1709-1713.
[Lindblad 1977] Lindblad, B.; Lindstedt, G.; Lindstedt, S.; Rundgren, M. Purification and some properties of human 4-hydroxyphenylpyruvate dioxygenase (I) (1977), J. Biol. Chem., 252, 5073-5084.
[Rundgren 1977a] Rundgren, M. Multiple forms of human 4-hydroxyphenylpyruvate dioxygenase (II) (1977), J. Biol. Chem., 252, 5085-5093.
[Lindstedt 1977] Lindstedt, S.; Odelhoeg, B.; Rundgren, M. Purification and some properties of 4-hydroxyphenylpyruvate dioxygenase from Pseudomonas sp. P. J. 874 (1977), Biochemistry, 16, 3369-3377.
[Abbott 1974] Abbott, M.T.; Udenfriend, S. alpha-Ketoglutarate-coupled dioxygenases (1974), Mol. Mech. Oxygen Activ. (Hayaishi, O., ed.) Academic Press, New York, , 167-214.
[Fellman 1972] Fellman, J.H.; Fujita, T.S.; Roth, E.S. Assay, properties and tissue distribution of p-hydroxyphenylpyruvate hydroxylase (1972), Biochim. Biophys. Acta, 284, 90-100.
[Forbes 1994] Forbes, B.J.R.; Hamilton, G.A. Mechanism and mechanism-based inactivation of 4-hydroxyphenylpyruvate dioxygenase (1994), Bioorg. Chem., 22, 343-361.
[Garcia 2000] Garcia, I.; Job, D.; Matringe, M. Inhibition of p-hydroxyphenylpyruvate dioxygenase by the diketonitrile of isoxaflutole: A case of half-site reactivity (2000), Biochemistry, 39, 7501-7507.
[Johnson-Winters 2003] Johnson-Winters, K.; Purpero, V.M.; Kavana, M.; Nelson, T.; Moran, G.R. (4-Hydroxyphenyl)pyruvate dioxygenase from Streptomyces avermitilis: the basis for ordered substrate addition (2003), Biochemistry, 42, 2072-2080.
[Johnson-Winters 2005] Johnson-Winters, K.; Purpero, V.M.; Kavana, M.; Moran, G.R. Accumulation of multiple intermediates in the catalytic cycle of (4-hydroxyphenyl)pyruvate dioxygenase from Streptomyces avermitilis (2005), Biochemistry, 44, 7189-7199.
[Purpero 2006] Purpero, V.M.; Moran, G.R. Catalytic, noncatalytic, and inhibitory phenomena: kinetic analysis of (4-hydroxyphenyl)pyruvate dioxygenase from Arabidopsis thaliana (2006), Biochemistry, 45, 6044-6055.
[Liang 2008] Liang, Y.; Minami, H.; Sato, F. Isolation of herbicide-resistant 4-hydroxyphenylpyruvate dioxygenase from cultured Coptis japonica cells (2008), Biosci. Biotechnol. Biochem., 72, 3059-3062.
[Dayan 2009] Dayan, F.E.; Singh, N.; McCurdy, C.R.; Godfrey, C.A.; Larsen, L.; Weavers, R.T.; Van Klink, J.W.; Perry, N.B. Beta-triketone inhibitors of plant p-hydroxyphenylpyruvate dioxygenase: modeling and comparative molecular field analysis of their interactions (2009), J. Agric. Food Chem., 57, 5194-5200.
[Shah 2011] Shah, D.D.; Conrad, J.A.; Heinz, B.; Brownlee, J.M.; Moran, G.R. Evidence for the mechanism of hydroxylation by 4-hydroxyphenylpyruvate dioxygenase and hydroxymandelate synthase from intermediate partitioning in active site variants (2011), Biochemistry, 50, 7694-7704.
[Raspail 2011] Raspail, C.; Graindorge, M.; Moreau, Y.; Crouzy, S.; Lefebvre, B.; Robin, A.Y.; Dumas, R.; Matringe, M. 4-hydroxyphenylpyruvate dioxygenase catalysis: identification of catalytic residues and production of a hydroxylated intermediate shared with a structurally unrelated enzyme (2011), J. Biol. Chem., 286, 26061-26070.
[Lin 2013] Lin, J.F.; Sheih, Y.L.; Chang, T.C.; Chang, N.Y.; Chang, C.W.; Shen, C.P.; Lee, H.J. The interactions in the carboxyl terminus of human 4-hydroxyphenylpyruvate dioxygenase are critical to mediate the conformation of the final helix and the tail to shield the active site for catalysis (2013), PLoS ONE, 8, e69733.
[Frick 2014] Frick, E.; Spatzal, T.; Gerhardt, S.; Krämer, A.; Einsle, O.; Hüttel, W. Structural and functional characterization of 4-hydroxyphenylpyruvate dioxygenase from the thermoacidophilic archaeon Picrophilus torridus (2014), Extremophiles, 18, 641-651.
[Xu 2015] Xu, Y.L.; Lin, H.Y.; Ruan, X.; Yang, S.G.; Hao, G.F.; Yang, W.C.; Yang, G.F. Synthesis and bioevaluation of pyrazole-benzimidazolone hybrids as novel human 4-hydroxyphenylpyruvate dioxygenase inhibitors (2015), Eur. J. Med. Chem., 92, 427-438 .
[Chiari 2015] Chiari, M.E.; Tosoni, L.; Joray, M.B.; Diaz Napal, G.N.; Palacios, S.M.; Ruiz, G.M.; Vera, D.M.; Carpinella, M.C. The inhibitory activity of plants from central Argentina on p-hydroxyphenylpyruvate dioxygenase. Isolation and mechanism of inhibition of a flavanone from Flourensia oolepis (2015), Planta Med., 81, 1382-1391 .
[Huang 2021] Huang, C.W.; Hwang, C.C.; Chang, Y.L.; Liu, J.T.; Wu, S.P.; Huang, K.L.; Huang, W.M.; Lee, H.J. Functional role of residues involved in substrate binding of human 4-hydroxyphenylpyruvate dioxygenase (2021), Biochem. J., 478, 2201-2215 .
[BRENDA reference 764949] BRENDA reference 764949 
[Liu 2020] Liu, B.; Peng, Q.; Sheng, M.; Ni, H.; Xiao, X.; Tao, Q.; He, Q.; He, J. Isolation and characterization of a topramezone-resistant 4-hydroxyphenylpyruvate dioxygenase from Sphingobium sp. TPM-19 (2020), J. Agric. Food Chem., 68, 1022-1029 .
[Hawkes 2019] Hawkes, T.R.; Langford, M.P.; Viner, R.; Blain, R.E.; Callaghan, F.M.; Mackay, E.A.; Hogg, B.V.; Singh, S.; Dale, R.P. Characterization of 4-hydroxyphenylpyruvate dioxygenases, inhibition by herbicides and engineering for herbicide tolerance in crops (2019), Pestic. Biochem. Physiol., 156, 9-28 .
[Schindler 2019] Schindler, C.E.M.; Hollenbach, E.; Mietzner, T.; Schleifer, K.J.; Zacharias, M. Free energy calculations elucidate substrate binding, gating mechanism, and tolerance-promoting mutations in herbicide target 4-hydroxyphenylpyruvate dioxygenase (2019), Protein Sci., 28, 1048-1058 .
[Lin 2019b] Lin, H.; Chen, X.; Chen, J.; Wang, D.; Wu, F.; Lin, S.; Zhan, C.; Wu, J.; Yang, W.; Yang, G. Crystal structure of 4-hydroxyphenylpyruvate dioxygenase in complex with substrate reveals a new starting point for herbicide discovery (2019), Research (Wash. D.C.), 2019, 2602414 .